Ortholog: protein eva-1
KEGG ortholog K27569
Symbol: EVA1

Genes in model organisms
Homo sapiens (human): EVA1B, EVA1C, EVA1A
Mus musculus (house mouse): Eva1b, Eva1a, Eva1c
Drosophila melanogaster (fruit fly): CG42402
Caenorhabditis elegans (nematode): eva-1
Rattus norvegicus (rat): Eva1c, Eva1b, Eva1a
